a D-alanyl-[SulM alanyl-carrier protein domain] (cpd48709) in ModelSEED biochemistry

formula C17H32N4O9PR2S, charge 1; SMILES *[NH2+][C@@H](COP(=O)([O-])OCC(C)(C)[C@@H](O)C(=O)NCCC(=O)NCCSC(=O)[C@@H](C)[NH3+])C(*)=O

MetaCyc D-Alanyl-SulM

Formed in:
- an L-alanyl-[SulM alanyl-carrier protein domain] <=> a D-alanyl-[SulM alanyl-carrier protein domain] (rxn58357)
Consumed in:
- a D-alanyl-[SulM alanyl-carrier protein domain] + a D-glutamyl-[D-glutamyl-carrier protein] <=> H+ + a holo-[D-glutamyl-carrier protein] + a D-glutamyl-gamma-D-alanyl-[SulM alanyl-carrier protein domain] (rxn57680)